Curated chemical-gene interactions, Comparative Toxicogenomics Database (part 3 of 6)
Organism: Rattus norvegicus

- the compound inhibits the reaction [nitrofen results in decreased expression of SFTPB protein] (PMID 16863852)
- the compound inhibits the reaction [Cadmium Chloride results in decreased expression of SLC2A2 mRNA] (PMID 38284084)
- [the compound co-treated with Vitamin E] inhibits the reaction [Diethylhexyl Phthalate affects the localization of SLC2A4 protein] (PMID 21911000)
- [the compound co-treated with alpha-Tocopherol] inhibits the reaction [sodium arsenite results in decreased expression of SLC46A1 mRNA] (PMID 37704839)
- the compound inhibits the reaction [[lead acetate results in increased abundance of Lead] which results in decreased expression of SLC6A1 protein] (PMID 31708536)
- [alpha-Tocopherol co-treated with the compound] inhibits the reaction [arsenite results in increased expression of SOD1 protein] (PMID 21344382)
- [the compound co-treated with Vitamin E] inhibits the reaction [Diethylhexyl Phthalate results in decreased expression of SOD1 protein] (PMID 30320191)
- [the compound co-treated with Vitamin E] inhibits the reaction [Diethylhexyl Phthalate results in increased expression of SOD1 protein] (PMID 29663635)
- the compound inhibits the reaction [Carbon Tetrachloride results in decreased activity of SOD1 protein] (PMID 30676168)
- the compound inhibits the reaction [chromium hexavalent ion results in decreased activity of SOD1 protein] (PMID 17822687)
- the compound inhibits the reaction [Lead results in decreased expression of SOD1 protein] (PMID 22056337)
- the compound inhibits the reaction [Potassium Dichromate results in decreased activity of SOD1 protein] (PMID 17822687)
- the compound inhibits the reaction [Potassium Dichromate results in decreased expression of SOD1 mRNA] (PMID 23470461)
- [alpha-Tocopherol co-treated with beta Carotene co-treated with the compound co-treated with Zinc co-treated with Sodium Selenite] results in decreased expression of SOD2 mRNA (PMID 23859036)
- [the compound co-treated with Vitamin E co-treated with beta Carotene co-treated with Copper] inhibits the reaction [Streptozocin results in decreased expression of SOD2 mRNA] (PMID 18779489)
- [the compound co-treated with Vitamin E co-treated with beta Carotene co-treated with Copper] inhibits the reaction [Streptozocin results in decreased expression of SOD2 protein] (PMID 18779489)
- the compound inhibits the reaction [Formaldehyde results in decreased expression of SOD2 mRNA] (PMID 27020608)
- the compound inhibits the reaction [Lead results in decreased expression of SOD2 protein] (PMID 22056337)
- the compound inhibits the reaction [Lipopolysaccharides results in increased expression of SOD2 mRNA] (PMID 15612528)
- the compound inhibits the reaction [Potassium Dichromate results in decreased expression of SOD2 mRNA] (PMID 23470461)
- the compound inhibits the reaction [sodium arsenite results in decreased expression of SOD2 mRNA] (PMID 20122981, 20876158, 21554548)
- the compound inhibits the reaction [Estradiol results in decreased activity of SOD3 protein] (PMID 23027624)
- the compound inhibits the reaction [Estradiol results in decreased expression of SOD3 mRNA] (PMID 23027624)
- the compound inhibits the reaction [Estradiol results in decreased expression of SOD3 protein] (PMID 23027624)
- [the compound co-treated with alpha-Tocopherol] inhibits the reaction [sodium arsenite results in increased expression of SPSB1 mRNA] (PMID 37704839)
- [the compound co-treated with Vitamin E] inhibits the reaction [Diethylhexyl Phthalate results in increased expression of SQSTM1 protein] (PMID 30320191)
- the compound inhibits the reaction [Cadmium results in decreased expression of STAR mRNA] (PMID 15055539)
- the compound inhibits the reaction [chromium hexavalent ion results in decreased expression of STAR mRNA] (PMID 18602937)
- [Selenium co-treated with retinol acetate co-treated with the compound co-treated with alpha-Tocopherol] inhibits the reaction [Cadmium results in decreased expression of STAR mRNA] (PMID 33372294)
- [the compound co-treated with alpha-Tocopherol] inhibits the reaction [sodium arsenite results in decreased expression of SUMF1 mRNA] (PMID 37704839)
- [the compound co-treated with Vitamin E] inhibits the reaction [Diethylhexyl Phthalate results in increased expression of TBC1D4 protein] (PMID 21911000)
- [the compound co-treated with alpha-Tocopherol] inhibits the reaction [sodium arsenite results in increased expression of TCN2 mRNA] (PMID 37704839)
- [alpha-Tocopherol co-treated with the compound] inhibits the reaction [sodium arsenite results in increased expression of TEN1 mRNA] (PMID 39325335)
- [the compound co-treated with kojic acid co-treated with Diethylnitrosamine] results in decreased expression of TGFB1 mRNA (PMID 18544905)
- the compound inhibits the reaction [Dibutyl Phthalate results in increased expression of TGFB1 mRNA] (PMID 28415704)
- the compound inhibits the reaction [Dibutyl Phthalate results in increased expression of TGFB1 protein] (PMID 28415704)
- [the compound co-treated with alpha-Tocopherol co-treated with Acetylcysteine] results in decreased expression of TH protein (PMID 25891525)
- [the compound co-treated with Vitamin E] results in increased expression of TH protein (PMID 18772553)
- [the compound co-treated with Vitamin E] inhibits the reaction [Diethylhexyl Phthalate results in decreased expression of THP1 protein] (PMID 30320191)
- [the compound co-treated with alpha-Tocopherol] inhibits the reaction [sodium arsenite results in decreased expression of THUMPD1 mRNA] (PMID 37704839)
- the compound inhibits the reaction [Hydrogen Peroxide results in increased expression of TIMP1 protein] (PMID 20881940)
- [the compound co-treated with Vitamin E] inhibits the reaction [mono-(2-ethylhexyl)phthalate results in decreased expression of TJP1 protein] (PMID 29940330)
- [the compound co-treated with alpha-Tocopherol] inhibits the reaction [sodium arsenite results in decreased expression of TMEM245 mRNA] (PMID 37704839)
- [alpha-Tocopherol co-treated with the compound] inhibits the reaction [sodium arsenite results in increased expression of TNF protein] (PMID 39325335)
- [the compound co-treated with Sesame Oil] inhibits the reaction [abamectin results in increased expression of TNF protein] (PMID 31739238)
- the compound deficiency promotes the reaction [lipopolysaccharide, E coli O55-B5 results in increased secretion of TNF protein] (PMID 30606963)
- the compound inhibits the reaction [abamectin results in increased expression of TNF protein] (PMID 31739238)
- the compound inhibits the reaction [Cadmium Chloride results in increased secretion of TNF protein] (PMID 38284084)
- the compound inhibits the reaction [lead acetate results in increased expression of TNF protein] (PMID 22728154)
- the compound inhibits the reaction [lipopolysaccharide, E coli O55-B5 results in increased expression of TNF mRNA] (PMID 30606963)
- the compound inhibits the reaction [lipopolysaccharide, E coli O55-B5 results in increased secretion of TNF protein] (PMID 30606963)
- the compound inhibits the reaction [Norepinephrine results in increased secretion of TNF protein] (PMID 15158148)
- the compound inhibits the reaction [sodium arsenite results in increased expression of TNF protein] (PMID 19429265)
- the compound inhibits the reaction [Sodium Benzoate results in increased expression of TNF protein] (PMID 35187746)
- the compound inhibits the reaction [Sodium Fluoride results in increased expression of TNF protein] (PMID 34089294)
- the compound inhibits the reaction [potassium bromate results in increased phosphorylation of TP53 protein] (PMID 20067818)
- the compound inhibits the reaction [Potassium Dichromate results in increased expression of and results in increased phosphorylation of TP53 protein] (PMID 21262251)
- the compound inhibits the reaction [Potassium Dichromate results in increased expression of TP53 mRNA] (PMID 21262251)
- the compound inhibits the reaction [Potassium Dichromate results in increased localization of TP53 protein modified form] (PMID 21262251)
- the compound inhibits the reaction [Chlorodiphenyl (54% Chlorine) results in decreased expression of TSHB protein] (PMID 16298753)
- [the compound co-treated with alpha-Tocopherol] inhibits the reaction [sodium arsenite results in decreased expression of TTC32 mRNA] (PMID 37704839)
- [alpha-Tocopherol co-treated with the compound] inhibits the reaction [arsenite results in increased expression of TXN1 protein] (PMID 21344382)
- the compound inhibits the reaction [Potassium Dichromate results in decreased expression of TXN1 mRNA] (PMID 23470461)
- the compound inhibits the reaction [Potassium Dichromate results in decreased expression of TXN2 mRNA] (PMID 23470461)
- the compound inhibits the reaction [Potassium Dichromate results in decreased expression of TXNRD2 mRNA] (PMID 23470461)
- UGT1A6 protein affects the reaction [Methylcholanthrene results in increased abundance of the compound] (PMID 8263600)
- UGT2B17 protein affects the reaction [Phenobarbital results in increased abundance of the compound] (PMID 8263600)
- [alpha-Tocopherol co-treated with the compound] inhibits the reaction [sodium arsenite results in increased expression of VGF mRNA] (PMID 39325335)
- [the compound co-treated with alpha-Tocopherol] inhibits the reaction [sodium arsenite results in increased expression of VGF mRNA] (PMID 37704839)
- [the compound co-treated with alpha-Tocopherol] inhibits the reaction [sodium arsenite results in decreased expression of VRK3 mRNA] (PMID 37704839)

Effects on cell and tissue processes:
- the compound inhibits the reaction [barium chloride results in decreased acetylcholinesterase activity], in Heart (PMID 27941167)
- [[Sodium Selenite results in increased abundance of Selenium] which co-treated with the compound] inhibits the reaction [barium chloride results in decreased acetylcholinesterase activity], in Heart (PMID 27941167)
- the compound inhibits the reaction [Cyclosporine results in increased acid phosphatase activity], in Serum (PMID 19391111)
- the compound inhibits the reaction [Arsenic results in decreased aerobic respiration], in Mitochondria, Liver (PMID 24295472)
- [the compound co-treated with beta-glycerophosphoric acid] results in increased alkaline phosphatase activity, in Skull, Osteoblasts, Cells, Cultured (PMID 27387537)
- [[the compound co-treated with beta-glycerophosphoric acid] results in increased osteoblast differentiation] which results in increased alkaline phosphatase activity, in Skull, Osteoblasts, Cells, Cultured (PMID 27387537)
- [the compound co-treated with Sesame Oil] inhibits the reaction [abamectin results in increased alkaline phosphatase activity], in Serum (PMID 31739238)
- the compound inhibits the reaction [abamectin results in increased alkaline phosphatase activity], in Serum (PMID 31739238)
- the compound inhibits the reaction [Cyclosporine results in increased alkaline phosphatase activity], in Serum (PMID 19391111)
- Dexamethasone inhibits the reaction [[the compound co-treated with beta-glycerophosphoric acid] results in increased alkaline phosphatase activity], in Skull, Osteoblasts, Cells, Cultured (PMID 27387537)
- ginsenoside Rg3 inhibits the reaction [Dexamethasone inhibits the reaction [[the compound co-treated with beta-glycerophosphoric acid] results in increased alkaline phosphatase activity]], in Skull, Osteoblasts, Cells, Cultured (PMID 27387537)
- NOG protein inhibits the reaction [ginsenoside Rg3 inhibits the reaction [Dexamethasone inhibits the reaction [[the compound co-treated with beta-glycerophosphoric acid] results in increased alkaline phosphatase activity]]], in Skull, Osteoblasts, Cells, Cultured (PMID 27387537)
- [Zinc co-treated with Vitamin E co-treated with the compound] inhibits the reaction [sodium arsenite results in increased alkaline phosphatase activity], in Brain (PMID 23619517)
- the compound inhibits the reaction [Cadmium Chloride results in increased amylase secretion], in Blood, Serum (PMID 38284084)
- the compound inhibits the reaction [Rosuvastatin Calcium results in decreased androgen biosynthetic process] (PMID 28729172)
- the compound inhibits the reaction [Arsenic Trioxide results in decreased antioxidant activity], in Myoblasts, Cardiac, Cell Line (PMID 29297235)
- [the compound co-treated with alpha-Tocopherol] inhibits the reaction [sodium arsenite results in increased apoptotic chromosome condensation], in Thymus Gland (PMID 37704839)
- the compound inhibits the reaction [[lead acetate results in increased abundance of Lead] which results in increased apoptotic chromosome condensation], in Cerebellum, Purkinje Cells (PMID 31708536)
- the compound inhibits the reaction [Sodium Benzoate results in increased apoptotic chromosome condensation], in Cerebral Cortex (PMID 35187746)
- the compound inhibits the reaction [Sodium Benzoate results in increased apoptotic chromosome condensation], in Hippocampus (PMID 35187746)
- [the compound co-treated with Tetramethylphenylenediamine] inhibits the reaction [Antimycin A results in increased apoptotic DNA fragmentation], in Liver, Cell Line, Tumor (PMID 9828209)
- the compound inhibits the reaction [Oxidopamine results in increased apoptotic DNA fragmentation], in PC12 Cells (PMID 9694399)
- [the compound co-treated with alpha-Tocopherol] inhibits the reaction [sodium arsenite results in increased apoptotic process], in Lymphocytes (PMID 37704839)
- the compound inhibits the reaction [2-butenal results in increased apoptotic process], in Macrophages, Alveolar, Cell Line (PMID 23535401)
- the compound inhibits the reaction [bornyl caffeate results in increased apoptotic process], in PC12 Cells (PMID 24907532)
- the compound inhibits the reaction [Ethylene Chlorohydrin results in increased apoptotic process], in Cerebral Cortex, Astrocytes, Cells, Cultured (PMID 31585129)
- the compound inhibits the reaction [Levodopa results in increased apoptotic process], in Adrenal Glands, Chromaffin Cells, Cells, Cultured (PMID 12478620)
- the compound inhibits the reaction [Norepinephrine results in increased apoptotic process], in Myocytes, Cardiac, Cells, Cultured (PMID 15158148)
- the compound inhibits the reaction [Norepinephrine results in increased apoptotic process], in Heart, Endothelial Cells, Cells, Cultured (PMID 17041759)
- the compound inhibits the reaction [Oxidopamine results in increased apoptotic process], in PC12 Cells (PMID 9694399)
- the compound inhibits the reaction [Potassium Dichromate results in increased apoptotic process], in Granulosa Cells (PMID 23470461)
- [Vitamin E co-treated with the compound] inhibits the reaction [Adenosine Triphosphate results in increased apoptotic process], in Adrenal Glands, PC12 Cells (PMID 10079838)
- the compound inhibits the reaction [[[lead acetate results in increased abundance of Lead] which affects ATP biosynthetic process] which results in decreased abundance of Adenosine Triphosphate], in Cerebellum, Synaptosomes (PMID 32407874)
- [the compound co-treated with beta-glycerophosphoric acid] results in increased bone mineralization, in Skull, Osteoblasts, Cells, Cultured (PMID 27387537)
- [[the compound co-treated with beta-glycerophosphoric acid] results in increased osteoblast differentiation] which results in increased bone mineralization, in Skull, Osteoblasts, Cells, Cultured (PMID 27387537)
- [beta-glycerophosphoric acid co-treated with the compound co-treated with Dexamethasone] results in increased bone mineralization, in Fetus, Skull, Cells, Cultured (PMID 27028516)
- Dexamethasone inhibits the reaction [[the compound co-treated with beta-glycerophosphoric acid] results in increased bone mineralization], in Skull, Osteoblasts, Cells, Cultured (PMID 27387537)
- ginsenoside Rg3 inhibits the reaction [Dexamethasone inhibits the reaction [[the compound co-treated with beta-glycerophosphoric acid] results in increased bone mineralization]], in Skull, Osteoblasts, Cells, Cultured (PMID 27387537)
- Hydrogen Peroxide inhibits the reaction [[beta-glycerophosphoric acid co-treated with the compound co-treated with Dexamethasone] results in increased bone mineralization], in Fetus, Skull, Cells, Cultured (PMID 27028516)
- NOG protein inhibits the reaction [ginsenoside Rg3 inhibits the reaction [Dexamethasone inhibits the reaction [[the compound co-treated with beta-glycerophosphoric acid] results in increased bone mineralization]]], in Skull, Osteoblasts, Cells, Cultured (PMID 27387537)
- Quercetin inhibits the reaction [Hydrogen Peroxide inhibits the reaction [[beta-glycerophosphoric acid co-treated with the compound co-treated with Dexamethasone] results in increased bone mineralization]], in Fetus, Skull, Cells, Cultured (PMID 27028516)
- the compound promotes the reaction [tetrabromobisphenol A affects calcium ion homeostasis], in Cerebellum, Neurons, Cells, Cultured (PMID 27718046)
- the compound inhibits the reaction [Glyphosate results in increased calcium ion import across plasma membrane], in Sertoli Cells (PMID 23820267)
- the compound inhibits the reaction [Pesticides results in increased calcium ion import across plasma membrane], in Sertoli Cells (PMID 23820267)
- [the compound co-treated with alpha-Tocopherol] inhibits the reaction [[[sodium arsenite results in increased detection of oxidative stress] which results in decreased catalase activity] which results in decreased activity of CAT protein], in Spleen (PMID 37704839)
- [the compound co-treated with alpha-Tocopherol] inhibits the reaction [[[sodium arsenite results in increased detection of oxidative stress] which results in decreased catalase activity] which results in decreased activity of CAT protein], in Thymus Gland (PMID 37704839)
- the compound inhibits the reaction [Cadmium Chloride results in decreased catalase activity], in Liver (PMID 38284084)
- the compound inhibits the reaction [1-Methyl-4-phenylpyridinium results in decreased cell death], in PC12 Cells (PMID 14649725)
- the compound inhibits the reaction [7-ketocholesterol results in increased cell death], in PC12 Cells (PMID 25845326)
- the compound inhibits the reaction [Chloroquine results in increased cell death], in Hepatocytes (PMID 17265541)
- the compound inhibits the reaction [Dexamethasone results in increased cell death], in Muscle, Skeletal, Cells, Cultured (PMID 12953835)
- the compound inhibits the reaction [[lead acetate results in increased abundance of Lead] which results in increased cell death], in Cerebellum, Purkinje Cells (PMID 31708536)
- the compound inhibits the reaction [[[lead acetate results in increased abundance of Lead] which results in increased cell death] which results in decreased expression of CALB2 protein], in Cerebellum, Purkinje Cells (PMID 31708536)
- the compound inhibits the reaction [[[lead acetate results in increased abundance of Lead] which results in increased cell death] which results in decreased expression of PVALB protein], in Cerebellum, Purkinje Cells (PMID 31708536)
- the compound inhibits the reaction [[[lead acetate results in increased abundance of Lead] which results in increased cell death] which results in decreased expression of SLC6A1 protein], in Cerebellum, Purkinje Cells (PMID 31708536)
- the compound inhibits the reaction [linsidomine inhibits the reaction [benzyloxycarbonylleucyl-leucyl-leucine aldehyde results in increased cell death]], in PC12 Cells (PMID 15725397)
- the compound inhibits the reaction [Paraquat results in increased cell death], in PC12 Cells (PMID 24743698)
- the compound inhibits the reaction [Paraquat results in increased cell death], in Dopaminergic Neurons, Cell Line, Transformed (PMID 27324791)
- the compound inhibits the reaction [Zinc results in increased cell death], in Astrocytes, Cells, Cultured (PMID 11880902)
- [the compound co-treated with Vitamin E] inhibits the reaction [mono-(2-ethylhexyl)phthalate results in decreased cell growth], in Leydig Cells (PMID 29663635)
- [the compound co-treated with alpha-Tocopherol] inhibits the reaction [sodium arsenite results in decreased cell population proliferation], in Thymocytes (PMID 37704839)
- the compound inhibits the reaction [lead acetate results in decreased cell population proliferation], in Hematopoietic Stem Cells (PMID 25800560)
- the compound inhibits the reaction [Fructose results in decreased cell redox homeostasis], in Intestines (PMID 31005848)
- [barium chloride results in decreased cell redox homeostasis] which results in decreased abundance of the compound, in Liver (PMID 26732703)
- [Ethanol results in decreased cell redox homeostasis] which results in decreased abundance of the compound, in Liver (PMID 32151596)
- [Glyphosate results in decreased cell redox homeostasis] which results in decreased abundance of the compound, in Liver (PMID 30821249)
- p-coumaric acid inhibits the reaction [[Ethanol results in decreased cell redox homeostasis] which results in decreased abundance of the compound], in Liver (PMID 32151596)
- Plant Extracts inhibits the reaction [[barium chloride results in decreased cell redox homeostasis] which results in decreased abundance of the compound], in Liver (PMID 26732703)
- Quercetin inhibits the reaction [[Glyphosate results in decreased cell redox homeostasis] which results in decreased abundance of the compound], in Liver (PMID 30821249)
- the compound inhibits the reaction [Estradiol results in increased cellular response to DNA damage stimulus], in Mammary Glands, Animal (PMID 23027624)
- the compound inhibits the reaction [Estradiol results in increased cellular response to DNA damage stimulus], in Mammary Glands, Animal, Cell Line, Tumor (PMID 23027624)
- the compound inhibits the reaction [sodium arsenite results in increased cellular response to DNA damage stimulus], in Plasma (PMID 29736388)
- the compound inhibits the reaction [deoxynivalenol results in increased cellular response to mycotoxin], in Heart, Muscle Cells, Cells, Cultured, Mitochondria (PMID 23719927)
- the compound inhibits the reaction [T-2 Toxin results in increased cellular response to mycotoxin], in Heart, Muscle Cells, Cells, Cultured, Mitochondria (PMID 23719927)
- the compound inhibits the reaction [[barium chloride affects cholesterol homeostasis] which results in increased abundance of Cholesterol], in Plasma (PMID 27941167)
- the compound inhibits the reaction [sodium arsenite affects cholesterol homeostasis], in Heart (PMID 23194016)
- [[Sodium Selenite results in increased abundance of Selenium] which co-treated with the compound] inhibits the reaction [[barium chloride affects cholesterol homeostasis] which results in increased abundance of Cholesterol], in Plasma (PMID 27941167)
- [beta-glycerophosphoric acid co-treated with the compound co-treated with Dexamethasone] affects collagen biosynthetic process, in Fetus, Skull, Cells, Cultured (PMID 27028516)
- Hydrogen Peroxide affects the reaction [[beta-glycerophosphoric acid co-treated with the compound co-treated with Dexamethasone] affects collagen biosynthetic process], in Fetus, Skull, Cells, Cultured (PMID 27028516)
- Quercetin affects the reaction [Hydrogen Peroxide affects the reaction [[beta-glycerophosphoric acid co-treated with the compound co-treated with Dexamethasone] affects collagen biosynthetic process]], in Fetus, Skull, Cells, Cultured (PMID 27028516)
- [the compound co-treated with alpha-Tocopherol] inhibits the reaction [[sodium arsenite results in increased corticosterone secretion] which results in increased abundance of Corticosterone], in Plasma (PMID 37704839)
- [the compound co-treated with alpha-Tocopherol] inhibits the reaction [[sodium arsenite results in increased corticotropin secretion] which results in increased abundance of POMC protein], in Plasma (PMID 37704839)
- the compound inhibits the reaction [barium chloride results in increased creatine kinase activity], in Heart (PMID 27941167)
- [[Sodium Selenite results in increased abundance of Selenium] which co-treated with the compound] inhibits the reaction [barium chloride results in increased creatine kinase activity], in Heart (PMID 27941167)
- the compound inhibits the reaction [Cyclosporine affects creatinine metabolic process], in Serum (PMID 19391111)
- [Vitamin E co-treated with the compound co-treated with Quercetin] inhibits the reaction [Cadmium Chloride affects creatinine metabolic process], in Serum (PMID 21284339)
- [Vitamin E co-treated with the compound co-treated with Quercetin] inhibits the reaction [Cadmium Chloride affects creatinine metabolic process], in Urine (PMID 21284339)
- the compound inhibits the reaction [[lead acetate results in increased abundance of Lead] which results in decreased dendrite development], in Cerebellum, Purkinje Cells (PMID 31708536)
- [the compound co-treated with alpha-Tocopherol] inhibits the reaction [[sodium arsenite results in increased detection of oxidative stress] which results in decreased superoxide dismutase activity], in Spleen (PMID 37704839)
- [the compound co-treated with alpha-Tocopherol] inhibits the reaction [[sodium arsenite results in increased detection of oxidative stress] which results in decreased superoxide dismutase activity], in Thymus Gland (PMID 37704839)
- [the compound co-treated with alpha-Tocopherol] inhibits the reaction [[sodium arsenite results in increased detection of oxidative stress] which results in increased abundance of Malondialdehyde], in Spleen (PMID 37704839)
- [the compound co-treated with alpha-Tocopherol] inhibits the reaction [[sodium arsenite results in increased detection of oxidative stress] which results in increased abundance of Malondialdehyde], in Thymus Gland (PMID 37704839)
- [the compound co-treated with alpha-Tocopherol] inhibits the reaction [[sodium arsenite results in increased detection of oxidative stress] which results in increased protein oxidation], in Spleen (PMID 37704839)
- [the compound co-treated with alpha-Tocopherol] inhibits the reaction [[sodium arsenite results in increased detection of oxidative stress] which results in increased protein oxidation], in Thymus Gland (PMID 37704839)
- the compound inhibits the reaction [[Sodium Benzoate affects detection of oxidative stress] which results in increased abundance of Nitrites], in Corpus Striatum (PMID 35187746)
- the compound inhibits the reaction [[Sodium Benzoate affects detection of oxidative stress] which results in increased abundance of Nitrites], in Hippocampus (PMID 35187746)
- the compound inhibits the reaction [[Sodium Benzoate affects detection of oxidative stress] which results in increased abundance of Nitrites], in Frontal Lobe (PMID 35187746)
- [Isoproterenol results in increased detection of oxidative stress] which results in decreased abundance of the compound, in Plasma (PMID 38439645)
- p-coumaric acid inhibits the reaction [[Isoproterenol results in increased detection of oxidative stress] which results in decreased abundance of the compound], in Plasma (PMID 38439645)

Compound: Ascorbic Acid (MeSH D001205)
